CDS1 (Homo sapiens): relations recorded in KEGG
These relations were computed from reaction records, so a cited paper may support only one of the underlying steps.

CDS1 catalyses a step that follows the step catalysed by GPLD1 [PMID 9115637].
CDS1 catalyses a step that precedes the step catalysed by ENTPD3.